D-lactate dehydrogenase (acceptor)
KEGG ortholog K21836
Symbol: dld
EC: 1.1.99.6

## Reactions catalysed
  (R)-Lactate + Acceptor <=> Pyruvate + Reduced acceptor (R00297)

## Pathways
  Pyruvate metabolism (map00620)
  Metabolic pathways (map01100)

## Functional classification
  Enzymes > 1. Oxidoreductases > 1.1  Acting on the CH-OH group of donors > 1.1.99  With unknown physiological acceptors > 1.1.99.6  D-lactate dehydrogenase (acceptor)

## Cross-references
  COG: COG0277
  GO: 0047809

## References
  Reed DW and Hartzell PL. The Archaeoglobus fulgidus D-lactate dehydrogenase is a Zn(2+) flavoprotein. J Bacteriol 181:7580-7 (1999) doi:10.1128/JB.181.24.7580-7587.1999
